Ionomycin
Canis lupus, Comparative Toxicogenomics Database, MeSH D015759

Effects on cell and tissue processes:
- Ionomycin results in increased negative regulation of serotonin secretion, in Ileum, Organoids (PMID 39643203)
- Ionomycin results in increased positive regulation of serotonin secretion, in Ileum, Organoids (PMID 39643203)
